Phosphorylation of the APC/C
Signed pathway graph from Reactome. Organism: Homo sapiens.

- Cyclin B1:phospho-Cdc2(Thr 161) activates or gives rise to (+) anaphase promoting complex (APC/C)
- PLK1 activates or gives rise to (+) anaphase promoting complex (APC/C)

Genes (1): PLK1